ZNF341
Organism: Homo sapiens
Identifier: Q9BYN7
Protein name: Zinc finger protein 341

Regulation collected from pathway and interaction resources:
- BIRC6+RPS27A complex activates ZNF341 [SIGNOR; PMID 34199813]
- BIRC6+UBA52 complex activates ZNF341 [SIGNOR; PMID 34199813]
- BIRC6+UBB complex activates ZNF341 [SIGNOR; PMID 34199813]
- BIRC6+UBC complex activates ZNF341 [SIGNOR; PMID 34199813]
- RPS27A+UBE2A complex activates ZNF341 [SIGNOR; PMID 34199813]
- RPS27A+UBE2B complex activates ZNF341 [SIGNOR; PMID 34199813]
- RPS27A+UBE2C complex activates ZNF341 [SIGNOR; PMID 34199813]
- RPS27A+UBE2D1 complex activates ZNF341 [SIGNOR; PMID 34199813]
- RPS27A+UBE2D2 complex activates ZNF341 [SIGNOR; PMID 34199813]
- RPS27A+UBE2D3 complex activates ZNF341 [SIGNOR; PMID 34199813]
- RPS27A+UBE2D4 complex activates ZNF341 [SIGNOR; PMID 34199813]
- RPS27A+UBE2E1 complex activates ZNF341 [SIGNOR; PMID 34199813]
- RPS27A+UBE2E2 complex activates ZNF341 [SIGNOR; PMID 34199813]
- RPS27A+UBE2E3 complex activates ZNF341 [SIGNOR; PMID 34199813]
- RPS27A+UBE2G1 complex activates ZNF341 [SIGNOR; PMID 34199813]
- RPS27A+UBE2G2 complex activates ZNF341 [SIGNOR; PMID 34199813]
- RPS27A+UBE2H complex activates ZNF341 [SIGNOR; PMID 34199813]
- RPS27A+UBE2I complex activates ZNF341 [SIGNOR; PMID 34199813]
- RPS27A+UBE2J1 complex activates ZNF341 [SIGNOR; PMID 34199813]
- RPS27A+UBE2J2 complex activates ZNF341 [SIGNOR; PMID 34199813]
- RPS27A+UBE2K complex activates ZNF341 [SIGNOR; PMID 34199813]
- RPS27A+UBE2L3 complex activates ZNF341 [SIGNOR; PMID 34199813]
- RPS27A+UBE2L5 complex activates ZNF341 [SIGNOR; PMID 34199813]
- RPS27A+UBE2L6 complex activates ZNF341 [SIGNOR; PMID 34199813]
- RPS27A+UBE2M complex activates ZNF341 [SIGNOR; PMID 34199813]
- RPS27A+UBE2N complex activates ZNF341 [SIGNOR; PMID 34199813]
- RPS27A+UBE2NL complex activates ZNF341 [SIGNOR; PMID 34199813]
- RPS27A+UBE2Q1 complex activates ZNF341 [SIGNOR; PMID 34199813]
- RPS27A+UBE2Q2 complex activates ZNF341 [SIGNOR; PMID 34199813]
- RPS27A+UBE2R2 complex activates ZNF341 [SIGNOR; PMID 34199813]
- RPS27A+UBE2S complex activates ZNF341 [SIGNOR; PMID 34199813]
- RPS27A+UBE2T complex activates ZNF341 [SIGNOR; PMID 34199813]
- RPS27A+UBE2U complex activates ZNF341 [SIGNOR; PMID 34199813]
- RPS27A+UBE2V1 complex activates ZNF341 [SIGNOR; PMID 34199813]
- RPS27A+UBE2V2 complex activates ZNF341 [SIGNOR; PMID 34199813]
- RPS27A+UBE2W complex activates ZNF341 [SIGNOR; PMID 34199813]
- RPS27A+UBE2Z complex activates ZNF341 [SIGNOR; PMID 34199813]
- UBA52+UBE2A complex activates ZNF341 [SIGNOR; PMID 34199813]
- UBA52+UBE2B complex activates ZNF341 [SIGNOR; PMID 34199813]
- UBA52+UBE2C complex activates ZNF341 [SIGNOR; PMID 34199813]
- UBA52+UBE2D1 complex activates ZNF341 [SIGNOR; PMID 34199813]
- UBA52+UBE2D2 complex activates ZNF341 [SIGNOR; PMID 34199813]
- UBA52+UBE2D3 complex activates ZNF341 [SIGNOR; PMID 34199813]
- UBA52+UBE2D4 complex activates ZNF341 [SIGNOR; PMID 34199813]
- UBA52+UBE2E1 complex activates ZNF341 [SIGNOR; PMID 34199813]
- UBA52+UBE2E2 complex activates ZNF341 [SIGNOR; PMID 34199813]
- UBA52+UBE2E3 complex activates ZNF341 [SIGNOR; PMID 34199813]
- UBA52+UBE2G1 complex activates ZNF341 [SIGNOR; PMID 34199813]
- UBA52+UBE2G2 complex activates ZNF341 [SIGNOR; PMID 34199813]
- UBA52+UBE2H complex activates ZNF341 [SIGNOR; PMID 34199813]
- UBA52+UBE2I complex activates ZNF341 [SIGNOR; PMID 34199813]
- UBA52+UBE2J1 complex activates ZNF341 [SIGNOR; PMID 34199813]
- UBA52+UBE2J2 complex activates ZNF341 [SIGNOR; PMID 34199813]
- UBA52+UBE2K complex activates ZNF341 [SIGNOR; PMID 34199813]
- UBA52+UBE2L3 complex activates ZNF341 [SIGNOR; PMID 34199813]
- UBA52+UBE2L5 complex activates ZNF341 [SIGNOR; PMID 34199813]
- UBA52+UBE2L6 complex activates ZNF341 [SIGNOR; PMID 34199813]
- UBA52+UBE2M complex activates ZNF341 [SIGNOR; PMID 34199813]
- UBA52+UBE2N complex activates ZNF341 [SIGNOR; PMID 34199813]
- UBA52+UBE2NL complex activates ZNF341 [SIGNOR; PMID 34199813]
- UBA52+UBE2Q1 complex activates ZNF341 [SIGNOR; PMID 34199813]
- UBA52+UBE2Q2 complex activates ZNF341 [SIGNOR; PMID 34199813]
- UBA52+UBE2R2 complex activates ZNF341 [SIGNOR; PMID 34199813]
- UBA52+UBE2S complex activates ZNF341 [SIGNOR; PMID 34199813]
- UBA52+UBE2T complex activates ZNF341 [SIGNOR; PMID 34199813]
- UBA52+UBE2U complex activates ZNF341 [SIGNOR; PMID 34199813]
- UBA52+UBE2V1 complex activates ZNF341 [SIGNOR; PMID 34199813]
- UBA52+UBE2V2 complex activates ZNF341 [SIGNOR; PMID 34199813]
- UBA52+UBE2W complex activates ZNF341 [SIGNOR; PMID 34199813]
- UBA52+UBE2Z complex activates ZNF341 [SIGNOR; PMID 34199813]
- UBB+UBE2A complex activates ZNF341 [SIGNOR; PMID 34199813]
- UBB+UBE2B complex activates ZNF341 [SIGNOR; PMID 34199813]
- UBB+UBE2C complex activates ZNF341 [SIGNOR; PMID 34199813]
- UBB+UBE2D1 complex activates ZNF341 [SIGNOR; PMID 34199813]
- UBB+UBE2D2 complex activates ZNF341 [SIGNOR; PMID 34199813]
- UBB+UBE2D3 complex activates ZNF341 [SIGNOR; PMID 34199813]
- UBB+UBE2D4 complex activates ZNF341 [SIGNOR; PMID 34199813]
- UBB+UBE2E1 complex activates ZNF341 [SIGNOR; PMID 34199813]
- UBB+UBE2E2 complex activates ZNF341 [SIGNOR; PMID 34199813]
- UBB+UBE2E3 complex activates ZNF341 [SIGNOR; PMID 34199813]
- UBB+UBE2G1 complex activates ZNF341 [SIGNOR; PMID 34199813]
- UBB+UBE2G2 complex activates ZNF341 [SIGNOR; PMID 34199813]
- UBB+UBE2H complex activates ZNF341 [SIGNOR; PMID 34199813]
- UBB+UBE2I complex activates ZNF341 [SIGNOR; PMID 34199813]
- UBB+UBE2J1 complex activates ZNF341 [SIGNOR; PMID 34199813]
- UBB+UBE2J2 complex activates ZNF341 [SIGNOR; PMID 34199813]
- UBB+UBE2K complex activates ZNF341 [SIGNOR; PMID 34199813]
- UBB+UBE2L3 complex activates ZNF341 [SIGNOR; PMID 34199813]
- UBB+UBE2L5 complex activates ZNF341 [SIGNOR; PMID 34199813]
- UBB+UBE2L6 complex activates ZNF341 [SIGNOR; PMID 34199813]
- UBB+UBE2M complex activates ZNF341 [SIGNOR; PMID 34199813]
- UBB+UBE2N complex activates ZNF341 [SIGNOR; PMID 34199813]
- UBB+UBE2NL complex activates ZNF341 [SIGNOR; PMID 34199813]
- UBB+UBE2Q1 complex activates ZNF341 [SIGNOR; PMID 34199813]
- UBB+UBE2Q2 complex activates ZNF341 [SIGNOR; PMID 34199813]
- UBB+UBE2R2 complex activates ZNF341 [SIGNOR; PMID 34199813]
- UBB+UBE2S complex activates ZNF341 [SIGNOR; PMID 34199813]
- UBB+UBE2T complex activates ZNF341 [SIGNOR; PMID 34199813]
- UBB+UBE2U complex activates ZNF341 [SIGNOR; PMID 34199813]
- UBB+UBE2V1 complex activates ZNF341 [SIGNOR; PMID 34199813]
- UBB+UBE2V2 complex activates ZNF341 [SIGNOR; PMID 34199813]
- UBB+UBE2W complex activates ZNF341 [SIGNOR; PMID 34199813]
- UBB+UBE2Z complex activates ZNF341 [SIGNOR; PMID 34199813]
- UBC+UBE2A complex activates ZNF341 [SIGNOR; PMID 34199813]
- UBC+UBE2B complex activates ZNF341 [SIGNOR; PMID 34199813]
- UBC+UBE2C complex activates ZNF341 [SIGNOR; PMID 34199813]
- UBC+UBE2D1 complex activates ZNF341 [SIGNOR; PMID 34199813]
- UBC+UBE2D2 complex activates ZNF341 [SIGNOR; PMID 34199813]
- UBC+UBE2D3 complex activates ZNF341 [SIGNOR; PMID 34199813]
- UBC+UBE2D4 complex activates ZNF341 [SIGNOR; PMID 34199813]
- UBC+UBE2E1 complex activates ZNF341 [SIGNOR; PMID 34199813]
- UBC+UBE2E2 complex activates ZNF341 [SIGNOR; PMID 34199813]
- UBC+UBE2E3 complex activates ZNF341 [SIGNOR; PMID 34199813]
- UBC+UBE2G1 complex activates ZNF341 [SIGNOR; PMID 34199813]
- UBC+UBE2G2 complex activates ZNF341 [SIGNOR; PMID 34199813]
- UBC+UBE2H complex activates ZNF341 [SIGNOR; PMID 34199813]
- UBC+UBE2I complex activates ZNF341 [SIGNOR; PMID 34199813]
- UBC+UBE2J1 complex activates ZNF341 [SIGNOR; PMID 34199813]
- UBC+UBE2J2 complex activates ZNF341 [SIGNOR; PMID 34199813]
- UBC+UBE2K complex activates ZNF341 [SIGNOR; PMID 34199813]
- UBC+UBE2L3 complex activates ZNF341 [SIGNOR; PMID 34199813]
- UBC+UBE2L5 complex activates ZNF341 [SIGNOR; PMID 34199813]
- UBC+UBE2L6 complex activates ZNF341 [SIGNOR; PMID 34199813]
- UBC+UBE2M complex activates ZNF341 [SIGNOR; PMID 34199813]
- UBC+UBE2N complex activates ZNF341 [SIGNOR; PMID 34199813]
- UBC+UBE2NL complex activates ZNF341 [SIGNOR; PMID 34199813]
- UBC+UBE2Q1 complex activates ZNF341 [SIGNOR; PMID 34199813]
- UBC+UBE2Q2 complex activates ZNF341 [SIGNOR; PMID 34199813]
- UBC+UBE2R2 complex activates ZNF341 [SIGNOR; PMID 34199813]
- UBC+UBE2S complex activates ZNF341 [SIGNOR; PMID 34199813]
- UBC+UBE2T complex activates ZNF341 [SIGNOR; PMID 34199813]
- UBC+UBE2U complex activates ZNF341 [SIGNOR; PMID 34199813]
- UBC+UBE2V1 complex activates ZNF341 [SIGNOR; PMID 34199813]
- UBC+UBE2V2 complex activates ZNF341 [SIGNOR; PMID 34199813]
- UBC+UBE2W complex activates ZNF341 [SIGNOR; PMID 34199813]
- UBC+UBE2Z complex activates ZNF341 [SIGNOR; PMID 34199813]

Intercellular roles and location: intracellular